MNXR160436: Phosphatidate cytidylyltransferase

Reaction: CDP-diacylglycerol (MNXM1092671) + phosphate (MNXM9) = Phosphatidic acid (MNXM1094071) + CTP (MNXM1103718)
Not balanced or not checked.

The same reaction in each source database:
- BiGG PCT (Phosphatidate cytidylyltransferase): Phosphate + CDP-diacylglycerol = CTP C9H12N3O14P3 + H+ + Phosphatidic acid
